One subsystem of OptFlux repository model iWV1314, a genome-scale metabolic model of an organism that the file does not name: 91 reactions and 75 genes.

1. Kynureninase, EC 3.7.1.3
   3-hydroxykynurenine_C10H12N2O4 -> L-alanine_C3H7NO2 + 3-hydroxyanthranilate_C7H7NO3  (cytosol)
   Genes: AO090003001247

2. 3-Hydroxyanthranilate 3,4-dioxygenase, EC 1.13.11.6
   oxygen + 3-hydroxyanthranilate_C7H7NO3 -> 2-amino-3-carboxymuconate semialdehyde_C7H7NO5  (cytosol)
   Genes: AO090023000314

3. 2-amino-3-carboxymuconate-6-semialdehyde decarboxylase, EC 4.1.1.45
   2-amino-3-carboxymuconate semialdehyde_C7H7NO5 -> 2-aminomuconic 6-semialdehyde_C6H7NO3 + CO2_CO2  (cytosol)
   Genes: AO090005000682

4. Aminomuconate-semialdehyde dehydrogenase, EC 1.2.1.32
   2-aminomuconic 6-semialdehyde_C6H7NO3 + NAD(+)_C21H27N7O14P2 -> 2-aminomuconate_C6H7NO4 + NADH_C21H29N7O14P2  (cytosol)

5. 2-Aminomuconate-reductase, EC 1.5.1.-
   2-aminomuconate_C6H7NO4 + NADPH_C21H30N7O17P3 -> NH3_H3N + NADP(+)_C21H28N7O17P3 + 2-oxoadipate_C6H8O5  (cytosol)

6. 2-oxoglutarate dehydrogenase, EC 1.2.4.2
   2-oxoadipate_C6H8O5 + coenzyme A_C21H36N7O16P3S -> glutaryl-CoA_C26H42N7O19P3S + CO2_CO2  (cytosol)
   Genes: AO090003001055

7. Prephenate dehydrogenase, EC 1.3.1.13
   prephenate_C10H10O6 + NADP(+)_C21H28N7O17P3 -> NADPH_C21H30N7O17P3 + 3-(4-hydroxyphenyl)pyruvate_C9H8O4 + CO2_CO2  (cytosol)
   Genes: AO090011000595

8. 4-hydroxyphenylpyruvate dioxygenase, EC 1.13.11.27
   oxygen + 3-(4-hydroxyphenyl)pyruvate_C9H8O4 -> homogentisate_C8H8O4 + CO2_CO2  (cytosol)
   Genes: AO090038000266

9. Homogentisate 1,2-dioxygenase, EC 1.13.11.5
   oxygen + homogentisate_C8H8O4 -> 4-maleylacetoacetate_C8H8O6  (cytosol)
   Genes: AO090012000156

10. Maleylacetoacetate isomerase, EC 5.2.1.2
   4-maleylacetoacetate_C8H8O6 -> 4-fumarylacetoacetate_C8H8O6  (cytosol)
   Genes: AO090003000212

11. Fumarylacetoacetate hydrolase, EC 3.7.1.2
   4-fumarylacetoacetate_C8H8O6 -> fumarate_C4H4O4 + acetoacetate_C4H6O3  (cytosol)
   Genes: AO090003000211

12. Homogentisate 1,2-dioxygenase, EC 1.13.11.5
   oxygen + homogentisate_C8H8O4 -> 4-maleylacetoacetate_C8H8O6  (cytosol)
   Genes: AO090003000210

13. 4-hydroxyphenylpyruvate dioxygenase, EC 1.13.11.27
   oxygen + 3-(4-hydroxyphenyl)pyruvate_C9H8O4 -> homogentisate_C8H8O4 + CO2_CO2  (cytosol)
   Genes: AO090103000429

14. 4-hydroxyphenylpyruvate dioxygenase, EC 1.13.11.27
   oxygen + 3-(4-hydroxyphenyl)pyruvate_C9H8O4 -> homogentisate_C8H8O4 + CO2_CO2  (cytosol)
   Genes: AO090003000208

15. 4-hydroxyphenylpyruvate dioxygenase, EC 1.13.11.27
   oxygen + 3-(4-hydroxyphenyl)pyruvate_C9H8O4 -> homogentisate_C8H8O4 + CO2_CO2  (cytosol)
   Genes: AO090001000548

16. Aspartate transaminase, EC 2.6.1.1
   L-glutamate_C5H9NO4 + 3-(4-hydroxyphenyl)pyruvate_C9H8O4 <-> 2-oxoglutarate_C5H6O5 + L-tyrosine_C9H11NO3  (cytosol)
   Genes: AO090120000135

17. Aromatic-amino-acid transaminase, EC 2.6.1.57
   keto-phenylpyruvate_C9H8O3 + L-glutamate_C5H9NO4 <-> L-phenylalanine_C9H11NO2 + 2-oxoglutarate_C5H6O5  (cytosol)
   Genes: AO090102000498

18. Aromatic-amino-acid transaminase, EC 2.6.1.57
   keto-phenylpyruvate_C9H8O3 + L-glutamate_C5H9NO4 <-> L-phenylalanine_C9H11NO2 + 2-oxoglutarate_C5H6O5  (cytosol)
   Genes: AO090026000245

19. Aromatic-amino-acid transaminase, EC 2.6.1.57
   keto-phenylpyruvate_C9H8O3 + L-glutamate_C5H9NO4 <-> L-phenylalanine_C9H11NO2 + 2-oxoglutarate_C5H6O5  (cytosol)
   Genes: AO090020000444

20. Kynurenine aminotransferase, EC 2.6.1.7
   2-oxoglutarate_C5H6O5 + L-kynurenine_C10H12N2O3 -> L-glutamate_C5H9NO4 + 4-(2-Aminophenyl)-2,4-dioxobutanoate_C10H9NO4  (cytosol)
   Genes: AO090003001103

21. Phenylalanine ammonia-lyase, EC 4.3.1.5
   L-phenylalanine_C9H11NO2 -> NH3_H3N + cinnamate_C9H8O2  (cytosol)
   Genes: AO090011000788

22. Phenylalanine ammonia-lyase, EC 4.3.1.5
   L-phenylalanine_C9H11NO2 -> NH3_H3N + cinnamate_C9H8O2  (cytosol)
   Genes: AO090026000586

23. Phenylalanine ammonia-lyase, EC 4.3.1.5
   L-phenylalanine_C9H11NO2 -> NH3_H3N + cinnamate_C9H8O2  (cytosol)
   Genes: AO090005000532

24. Phenylalanine ammonia-lyase, EC 4.3.1.5
   L-phenylalanine_C9H11NO2 -> NH3_H3N + cinnamate_C9H8O2  (cytosol)
   Genes: AO090701000601

25. Phenylalanyl-tRNA synthetase, EC 6.1.1.20
   transfer RNA + L-phenylalanine_C9H11NO2 + ATP_C10H16N5O13P3 -> AMP_C10H14N5O7P + L-phenylalanyl-tRNA(Phe) + diphosphate_H4O7P2  (cytosol)
   Genes: (AO090009000378 and AO090026000265) and AO090120000226

26. Tyrosyl-tRNA synthetase, EC 6.1.1.1
   transfer RNA + ATP_C10H16N5O13P3 + L-tyrosine_C9H11NO3 -> AMP_C10H14N5O7P + L-tyrosyl-tRNA(Tyr) + diphosphate_H4O7P2  (cytosol)
   Genes: AO090124000024

27. 4-hydroxyphenylpyruvate dioxygenase, EC 1.13.11.27
   oxygen + 3-(4-hydroxyphenyl)pyruvate_C9H8O4 -> homogentisate_C8H8O4 + CO2_CO2  (cytosol)
   Genes: AO090103000492

28. 3-dehydroquinate synthase, EC 1.1.1.25
   3-dehydroshikimate_C7H8O5 + NADPH_C21H30N7O17P3 -> shikimate_C7H10O5 + NADP(+)_C21H28N7O17P3  (cytosol)
   Genes: AO090012000502

29. 3-dehydroquinate synthase, EC 2.7.1.71
   shikimate_C7H10O5 + ATP_C10H16N5O13P3 -> shikimate 3-phosphate_C7H11O8P + ADP_C10H15N5O10P2  (cytosol)
   Genes: AO090012000502

30. 3-dehydroquinate synthase, EC 2.5.1.19
   shikimate 3-phosphate_C7H11O8P + phosphoenolpyruvate_C3H5O6P -> phosphate_H3O4P + 5-O-(1-carboxyvinyl)-3-phosphoshikimate_C10H13O10P  (cytosol)
   Genes: AO090012000502

31. Chorismate synthase, EC 4.2.3.5
   5-O-(1-carboxyvinyl)-3-phosphoshikimate_C10H13O10P -> phosphate_H3O4P + chorismate_C10H10O6  (cytosol)
   Genes: AO090003000081

32. Chorismate mutase, EC 5.4.99.5
   chorismate_C10H10O6 -> prephenate_C10H10O6  (cytosol)
   Genes: AO090120000438

33. Prephenate dehydrogenase, EC 1.3.1.12
   prephenate_C10H10O6 + NAD(+)_C21H27N7O14P2 -> NADH_C21H29N7O14P2 + 3-(4-hydroxyphenyl)pyruvate_C9H8O4 + CO2_CO2  (cytosol)
   Genes: AO090011000595

34. Aryl-alcohol dehydrogenase, EC 1.1.1.90
   NADH_C21H29N7O14P2 + phenylacetaldehyde_C8H8O <-> 2-phenylethanol_C8H10O + NAD(+)_C21H27N7O14P2  (cytosol)
   Genes: AO090026000525

35. Quinate dehydrogenase, EC 1.1.1.24
   quinate_C7H11O6 + NAD(+)_C21H27N7O14P2 <-> NADH_C21H29N7O14P2 + 3-dehydroquinate_C7H10O6  (cytosol)
   Genes: AO090038000263

36. 3-dehydroquinate dehydratase, EC 4.2.1.10
   3-dehydroquinate_C7H10O6 -> 3-dehydroshikimate_C7H8O5  (cytosol)
   Genes: AO090038000261

37. 3-dehydroquinate synthase, EC 4.2.1.10
   3-dehydroquinate_C7H10O6 -> 3-dehydroshikimate_C7H8O5  (cytosol)
   Genes: AO090012000502

38. Prephenate dehydratase, EC 4.2.1.51
   prephenate_C10H10O6 -> keto-phenylpyruvate_C9H8O3 + CO2_CO2  (cytosol)
   Genes: AO090009000693

39. Anthranilate synthase, EC 4.1.3.27
   chorismate_C10H10O6 + L-glutamine_C5H10N2O3 -> pyruvate_C3H4O3 + anthranilate_C7H7NO2 + L-glutamate_C5H9NO4  (cytosol)
   Genes: (AO090003000371 and AO090012000581) and AO090026000117

40. Anthranilate phosphoribosyltransferase, EC 2.4.2.18
   5-phospho-alpha-D-ribose 1-diphosphate_C5H13O14P3 + anthranilate_C7H7NO2 -> N-(5-phospho-D-ribosyl)anthranilate_C12H16NO9P + diphosphate_H4O7P2  (cytosol)
   Genes: AO090003001011

41. Phosphoribosylanthranilate isomerase, EC 5.3.1.24
   N-(5-phospho-D-ribosyl)anthranilate_C12H16NO9P -> 1-(2-carboxyphenylamino)-1-deoxy-D-ribulose 5-phosphate_C12H16NO9P  (cytosol)
   Genes: AO090012000581

42. Phosphoribosylanthranilate isomerase, EC 4.1.1.48
   1-(2-carboxyphenylamino)-1-deoxy-D-ribulose 5-phosphate_C12H16NO9P -> 1-(indol-3-yl)glycerol 3-phosphate_C11H14NO6P + CO2_CO2  (cytosol)
   Genes: AO090012000581

43. Tryptophan synthetase, EC 4.2.1.20
   L-serine_C3H7NO3 + 1-(indol-3-yl)glycerol 3-phosphate_C11H14NO6P -> D-glyceraldehyde 3-phosphate_C3H7O6P + L-tryptophan_C11H12N2O2  (cytosol)
   Genes: (AO090005001315 and AO090023000874) and AO090026000284

44. Tryptophan-tRNA synthetase, EC 6.1.1.2
   transfer RNA + L-tryptophan_C11H12N2O2 + ATP_C10H16N5O13P3 -> L-tryptophanyl-tRNA(Trp) + AMP_C10H14N5O7P + diphosphate_H4O7P2  (cytosol)
   Genes: AO090012000399

45. Aromatic-L-amino-acid decarboxylase, EC 4.1.1.28
   L-tryptophan_C11H12N2O2 -> tryptamine_C10H12N2 + CO2_CO2  (cytosol)
   Genes: AO090038000010

46. Aromatic-L-amino-acid decarboxylase, EC 4.1.1.28
   L-tryptophan_C11H12N2O2 -> tryptamine_C10H12N2 + CO2_CO2  (cytosol)
   Genes: AO090038000057

47. Aromatic-L-amino-acid decarboxylase, EC 4.1.1.28
   L-tryptophan_C11H12N2O2 -> tryptamine_C10H12N2 + CO2_CO2  (cytosol)
   Genes: ZY087560

48. Aromatic-L-amino-acid decarboxylase, EC 4.1.1.28
   L-tryptophan_C11H12N2O2 -> tryptamine_C10H12N2 + CO2_CO2  (cytosol)
   Genes: ZY093903

49. Tryptophan 2,3-dioxygenase, EC 1.13.11.11
   oxygen + L-tryptophan_C11H12N2O2 -> L-formylkynurenine_C11H12N2O4  (cytosol)
   Genes: AO090003001248

50. Formamidase, EC 3.5.1.9
   L-formylkynurenine_C11H12N2O4 -> formate_CH2O2 + L-kynurenine_C10H12N2O3  (cytosol)
   Genes: AO090011000472

51. Kynureninase, EC 3.7.1.3
   L-kynurenine_C10H12N2O3 -> anthranilate_C7H7NO2 + L-alanine_C3H7NO2  (cytosol)
   Genes: AO090011000602

52. Kynureninase, EC 3.7.1.3
   L-kynurenine_C10H12N2O3 -> anthranilate_C7H7NO2 + L-alanine_C3H7NO2  (cytosol)
   Genes: AO090003001247

53. Tryptophan 2,3-dioxygenase, EC 1.13.11.11
   oxygen + L-tryptophan_C11H12N2O2 -> L-formylkynurenine_C11H12N2O4  (cytosol)
   Genes: AO090020000618

54. 2-amino-3-carboxymuconate-6-semialdehyde decarboxylase, EC 4.1.1.45
   2-amino-3-carboxymuconate semialdehyde_C7H7NO5 -> 2-aminomuconic 6-semialdehyde_C6H7NO3 + CO2_CO2  (cytosol)
   Genes: AO090102000067

55. 2-amino-3-carboxymuconate-6-semialdehyde decarboxylase, EC 4.1.1.45
   2-amino-3-carboxymuconate semialdehyde_C7H7NO5 -> 2-aminomuconic 6-semialdehyde_C6H7NO3 + CO2_CO2  (cytosol)
   Genes: AO090120000370

56. Kynureninase, EC 3.7.1.3
   3-hydroxykynurenine_C10H12N2O4 -> L-alanine_C3H7NO2 + 3-hydroxyanthranilate_C7H7NO3  (cytosol)
   Genes: AO090011000602

57. Peroxidase, EC 1.11.1.7
   L-phenylalanine_C9H11NO2 + hydrogen peroxide_H2O2 -> 2-phenylacetamide_C8H9NO + CO2_CO2  (mitochondria)
   Genes: AO090010000722

58. Acetamidase, EC 3.5.1.4
   indole-3-acetamide_C10H10N2O -> NH3_H3N + indole-3-acetate_C10H9NO2  (cytosol)
   Genes: AO090038000537

59. Diamine transaminase, EC 2.6.1.29
   spermidine_C7H19N3 + acetyl-CoA_C23H38N7O17P3S -> N1-acetylspermidine_C9H21N3O + coenzyme A_C21H36N7O16P3S  (cytosol)
   Genes: AO090012000770

60. Polyamine oxidase, EC 1.5.3.11
   oxygen + N1-acetylspermidine_C9H21N3O -> N-acetylputrescine_C6H14N2O + hydrogen peroxide_H2O2 + 3-aminopropanal_C3H7NO  (cytosol)
   Genes: AO090009000545

61. Polyamine oxidase, EC 1.5.3.11
   N-acetylputrescine_C6H14N2O + oxygen -> 4-aminobutanal_C4H9NO + hydrogen peroxide_H2O2 + 3-aminopropanal_C3H7NO  (cytosol)
   Genes: AO090009000545

62. Catalase, EC 1.11.1.6
   2 hydrogen peroxide_H2O2 -> 2 H2O_H2O + oxygen  (cytosol)
   Genes: AO090120000068

63. Formamidase, EC 3.5.1.49
   H2O_H2O + formamide_CH3NO -> NH3_H3N + formate_CH2O2  (cytosol)
   Genes: AO090011000472

64. Catalase, EC 1.11.1.6
   2 hydrogen peroxide_H2O2 -> 2 H2O_H2O + oxygen  (cytosol)
   Genes: AO090701000158

65. Polyamine oxidase, EC 1.5.3.11
   N-acetylputrescine_C6H14N2O + oxygen -> 4-aminobutanal_C4H9NO + hydrogen peroxide_H2O2 + 3-aminopropanal_C3H7NO  (cytosol)
   Genes: AO090010000340

66. Polyamine oxidase, EC 1.5.3.11
   oxygen + N1-acetylspermidine_C9H21N3O -> N-acetylputrescine_C6H14N2O + hydrogen peroxide_H2O2 + 3-aminopropanal_C3H7NO  (cytosol)
   Genes: AO090010000340

67. Acetamidase, EC 3.5.1.4
   indole-3-acetamide_C10H10N2O -> NH3_H3N + indole-3-acetate_C10H9NO2  (cytosol)
   Genes: AO090003000129

68. Acetamidase, EC 3.5.1.4
   indole-3-acetamide_C10H10N2O -> NH3_H3N + indole-3-acetate_C10H9NO2  (cytosol)
   Genes: AO090701000035

69. Acetamidase, EC 3.5.1.4
   2-phenylacetamide_C8H9NO -> phenylacetate_C8H8O2 + NH3_H3N  (cytosol)
   Genes: AO090038000537

70. Acetamidase, EC 3.5.1.4
   indole-3-acetamide_C10H10N2O -> NH3_H3N + indole-3-acetate_C10H9NO2  (cytosol)
   Genes: AO090038000171

71. Acetamidase, EC 3.5.1.4
   2-phenylacetamide_C8H9NO -> phenylacetate_C8H8O2 + NH3_H3N  (cytosol)
   Genes: AO090003000129

72. Acetamidase, EC 3.5.1.4
   2-phenylacetamide_C8H9NO -> phenylacetate_C8H8O2 + NH3_H3N  (cytosol)
   Genes: AO090701000035

73. Acetamidase, EC 3.5.1.4
   2-phenylacetamide_C8H9NO -> phenylacetate_C8H8O2 + NH3_H3N  (cytosol)
   Genes: AO090038000171

74. Aryl-alcohol dehydrogenase, EC 1.1.1.90
   phenylacetaldehyde_C8H8O + NADH_C21H29N7O14P2 <-> 2-phenylethanol_C8H10O + NAD(+)_C21H27N7O14P2  (mitochondria)
   Genes: AO090113000193

75. Aryl-alcohol dehydrogenase, EC 1.1.1.90
   phenylacetaldehyde_C8H8O + NADH_C21H29N7O14P2 <-> 2-phenylethanol_C8H10O + NAD(+)_C21H27N7O14P2  (mitochondria)
   Genes: AO090138000198

76. Catalase, EC 1.11.1.6
   2 hydrogen peroxide_H2O2 -> 2 H2O_H2O + oxygen  (peroxisome)
   Genes: AO090011000540

77. Catalase, EC 1.11.1.6
   2 hydrogen peroxide_H2O2 -> 2 H2O_H2O + oxygen  (peroxisome)
   Genes: AO090003000380

78. Peroxidase, EC 1.11.1.6
   2 hydrogen peroxide_H2O2 -> 2 H2O_H2O + oxygen  (mitochondria)
   Genes: AO090010000722

79. Catalase, EC 1.11.1.6
   2 hydrogen peroxide_H2O2 -> 2 H2O_H2O + oxygen  (mitochondria)
   Genes: AO090113000153

80. Catalase, EC 1.11.1.6
   2 hydrogen peroxide_H2O2 -> 2 H2O_H2O + oxygen  (peroxisome)
   Genes: AO090113000153

81. Catalase, EC 1.11.1.6
   2 hydrogen peroxide_H2O2 -> oxygen + 2 H2O_H2O  (extracellular)
   Genes: AO090701000158

82. Catalase, EC 1.11.1.6
   2 hydrogen peroxide_H2O2 -> oxygen + 2 H2O_H2O  (extracellular)
   Genes: AO090120000068

83. Glutaryl-CoA dehydrogenase, EC 1.3.99.7
   glutaryl-CoA_C26H42N7O19P3S + FAD_C27H33N9O15P2 -> FADH2_C27H35N9O15P2 + crotonoyl-CoA_C25H40N7O17P3S + CO2_CO2  (mitochondria)
   Genes: AO090020000074

84. Catalase, EC 1.11.1.6
   2 hydrogen peroxide_H2O2 -> 2 H2O_H2O + oxygen  (peroxisome)
   Genes: AO090020000389

85. Tyrosyl-tRNA synthetase, EC 6.1.1.1
   transfer RNA + ATP_C10H16N5O13P3 + L-tyrosine_C9H11NO3 -> diphosphate_H4O7P2 + AMP_C10H14N5O7P + L-tyrosyl-tRNA(Tyr)  (mitochondria)
   Genes: AO090023000727

86. Kynurenine 3-monooxygenase, EC 1.14.13.9
   L-kynurenine_C10H12N2O3 + NADPH_C21H30N7O17P3 + oxygen -> NADP(+)_C21H28N7O17P3 + 3-hydroxykynurenine_C10H12N2O4  (mitochondria)
   Genes: AO090005001567

87. Phospho-2-dehydro-3-deoxyheptonate aldolase, EC 2.5.1.54
   D-erythrose 4-phosphate_C4H9O7P + phosphoenolpyruvate_C3H5O6P -> 2-dehydro-3-deoxy-D-arabino-heptonate 7-phosphate_C7H13O10P + phosphate_H3O4P  (cytosol)
   Genes: AO090005000086

88. 3-dehydroquinate synthase, EC 4.2.3.4
   2-dehydro-3-deoxy-D-arabino-heptonate 7-phosphate_C7H13O10P -> phosphate_H3O4P + 3-dehydroquinate_C7H10O6  (cytosol)
   Genes: AO090012000502

89. Phospho-2-dehydro-3-deoxyheptonate aldolase, EC 2.5.1.54
   D-erythrose 4-phosphate_C4H9O7P + phosphoenolpyruvate_C3H5O6P -> 2-dehydro-3-deoxy-D-arabino-heptonate 7-phosphate_C7H13O10P + phosphate_H3O4P  (cytosol)
   Genes: AO090001000214

90. Phospho-2-dehydro-3-deoxyheptonate aldolase, EC 2.5.1.54
   D-erythrose 4-phosphate_C4H9O7P + phosphoenolpyruvate_C3H5O6P -> 2-dehydro-3-deoxy-D-arabino-heptonate 7-phosphate_C7H13O10P + phosphate_H3O4P  (cytosol)
   Genes: AO090023000682

91. Phospho-2-dehydro-3-deoxyheptonate aldolase, EC 2.5.1.54
   D-erythrose 4-phosphate_C4H9O7P + phosphoenolpyruvate_C3H5O6P -> 2-dehydro-3-deoxy-D-arabino-heptonate 7-phosphate_C7H13O10P + phosphate_H3O4P  (cytosol)
   Genes: AO090005000886

Genes: AO090005000682, AO090102000067, AO090120000438, AO090011000595, AO090003001247, AO090011000602, AO090023000314, AO090120000370, AO090038000266, AO090103000429, AO090003000208, AO090001000548, AO090009000693, AO090102000498, AO090120000135, AO090026000245, AO090020000444, AO090011000788, AO090026000586, AO090005000532, AO090010000722, AO090012000156, AO090003000212, AO090003000211, AO090701000601, AO090103000492, AO090003000210, AO090009000545, AO090038000537, AO090012000770, AO090003000129, AO090701000035, AO090038000171, AO090010000340, AO090003001103, AO090113000193, AO090026000525, AO090011000472, AO090138000198, AO090011000540, AO090003000380, AO090120000068, AO090113000153, AO090003001055, AO090701000158, AO090020000074, AO090020000389, AO090009000378, AO090026000265, AO090120000226, AO090012000399, AO090124000024, AO090023000727, AO090005001315, AO090023000874, AO090026000284, AO090012000581, AO090003000371, AO090026000117, AO090003001011, AO090003000081, AO090012000502, AO090038000263, AO090005001567, AO090038000010, AO090038000057, ZY087560, ZY093903, AO090003001248, AO090020000618, AO090005000086, AO090001000214, AO090023000682, AO090038000261, AO090005000886

Subsystem: Phenylalanine, tyrosine and tryptophan biosynthesis (Aromatic amino acids)